Organism: Homo sapiens
Source: PhosphoSitePlus regulatory sites

Modified sites with a known effect (1):
- T1494 phosphorylation: KLKNNAQtMPGEVNS | domain Pkinase | function: enzymatic activity, induced | PMID 17242196

Protein: MAP3K4 (mitogen-activated protein kinase kinase kinase 4)
Protein type: EC 2.7.11.25; KINASE; Kinase, protein; Protein kinase, STE; Protein kinase, Ser/Thr (non-receptor)
UniProt: Q9Y6R4
